Organism: Haloarcula hispanica (strain ATCC 33960 / DSM 4426 / JCM 8911 / NBRC 102182 / NCIMB 2187 / VKM B-1755)

Member: Poly(3-hydroxyalkanoate) polymerase subunit PhaC, gene phaC (HAH_0154), UniProt G0HQZ6, EC 2.3.1.-
  Function: Involved in the production of polyhydroxyalkonic acids (PHAs), which are water-insoluble biopolymers used as intracellular energy reserve material when cells grow under conditions of nutrient limitation. PHAs are composed primarily of 3-hydroxybutyric acid (3HB) and 3-hydroxyvaleric acid (3HV). Required for the production of poly-beta-hydroxybutyrate (PHB) and poly(beta-hydroxybutyrate-co-beta-hydroxyvalerate) (PHBV).
Member: Poly(3-hydroxyalkanoate) polymerase subunit PhaE, gene phaE (HAH_0153), UniProt G0HQZ5, EC 2.3.1.-
  Function: Involved in the production of polyhydroxyalkonic acids (PHAs), which are water-insoluble biopolymers used as intracellular energy reserve material when cells grow under conditions of nutrient limitation. PHAs are composed primarily of 3-hydroxybutyric acid (3HB) and 3-hydroxyvaleric acid (3HV). Required for the production of poly-beta-hydroxybutyrate (PHB) and poly(beta-hydroxybutyrate-co-beta-hydroxyvalerate) (PHBV).

Pathway: poly-(R)-3-hydroxybutanoate biosynthesis (biopolymer metabolism) in Haloarcula hispanica (strain ATCC 33960 / DSM 4426 / JCM 8911 / NBRC 102182 / NCIMB 2187 / VKM B-1755).
